MNXR174833: ATP phosphohydrolase (disaccharide-importing)

Reaction: (1,3)-beta-xylobiose (MNXM1107118) [side 1] + H(+) (MNXM1) [side 1] + ADP (MNXM40333) [side 1] + phosphate (MNXM9) [side 1] = (1,3)-beta-xylobiose (MNXM1107118) [side 2] + ATP (MNXM3) [side 1] + H2O (WATER) [side 1]
Mass and charge balanced. Transport between compartments.
EC numbers: 3.6.3.18 (Transferred entry: 7.5.2.2)

The same reaction in each source database:
- ModelSEED rxn18514 (ATP phosphohydrolase (disaccharide-importing); 3.6.3.18-RXN.ce.metaexp.CPD-13290_CPD-13290; oligosaccharide-transporting ATPase): H2O [inside] + ATP [inside] + (1,3)-beta-xylobiose [outside] = ADP [inside] + Phosphate [inside] + H+ [inside] + (1,3)-beta-xylobiose [inside]
